Stxbp5l (MGI:MGI:2443815)
Organism: Mus musculus
Type: Gene Ontology causal activity model

Annotated activities:
- Stxbp5l acts causally upstream of or within glucose homeostasis [mutant phenotype: PMID 21998599]
- Stxbp5l acts causally upstream of or within negative regulation of insulin secretion [direct assay: PMID 21998599]
- Stxbp5l acts causally upstream of or within positive regulation of protein secretion [direct assay: PMID 21330375]
- Stxbp5l acts causally upstream of or within regulation of exocytosis [direct assay: PMID 21330375]
- Stxbp5l has syntaxin binding [direct assay: PMID 21330375]
Other statements:
- Stxbp5l (located in plasma membrane) [direct assay: PMID 21330375]